EC 1.4.3.4, monoamine oxidase (SABIO-RK enzyme)
Other names: amine:oxygen oxidoreductase (deaminating); adrenalin oxidase; adrenaline oxidase; amine oxidase (ambiguous); amine oxidase (flavin-containing); amine:oxygen oxidoreductase (deaminating) (flavin-containing); epinephrine oxidase; MAO; MAO A; MAO B; MAO-A; MAO-B; monoamine oxidase A; monoamine oxidase B; monoamine:O2 oxidoreductase (deaminating); polyamine oxidase (ambiguous); serotonin deaminase; spermidine oxidase (ambiguous); spermine oxidase (ambiguous); tyraminase; tyramine oxidase
Class: Oxidoreductases > Acting on the CH-NH(2) group of donors > With oxygen as acceptor

Reactions measured:
- H2O + O2 + RCH2NH2 <-> NH3 + Aldehyde + H2O2
- H2O + O2 + Tryptamine <-> NH3 + H2O2 + Indole-3-acetaldehyde
- H2O + O2 + Tyramine <-> NH3 + H2O2 + 4-Hydroxyphenylacetaldehyde
- H2O + O2 + Aminoacetone <-> NH3 + H2O2 + Methylglyoxal
- H2O + O2 + L-Noradrenaline <-> NH3 + H2O2 + 3,4-Dihydroxymandelaldehyde
- H2O + O2 + 2-Phenylethylamine <-> NH3 + H2O2 + Phenylacetaldehyde
- H2O + O2 + Serotonin <-> NH3 + H2O2 + 5-Hydroxyindoleacetaldehyde
- H2O + O2 + L-Adrenaline <-> H2O2 + Methylamine + 3,4-Dihydroxymandelaldehyde
- H2O + O2 + N1-Acetylputrescine <-> NH3 + H2O2 + N4-Acetylaminobutanal
- H2O + O2 + Dopamine <-> NH3 + H2O2 + 3,4-Dihydroxyphenylacetaldehyde
- H2O + O2 + N-Methylhistamine <-> NH3 + H2O2 + Methylimidazole acetaldehyde
- H2O + O2 + 3-Methoxytyramine <-> NH3 + H2O2 + 3-Methoxy-4-hydroxyphenylacetaldehyde
- H2O + O2 + L-Normetanephrine <-> NH3 + H2O2 + 3-Methoxy-4-hydroxyphenylglycolaldehyde
- H2O + O2 + L-Metanephrine <-> H2O2 + Methylamine + 3-Methoxy-4-hydroxyphenylglycolaldehyde
- O2 + 3-Hydroxykynurenamine <-> NH3 + H2O2 + 4,8-Dihydroxyquinoline
- H2O + O2 + 5-Hydroxykynurenamine <-> H2O + NH3 + H2O2 + 4,6-Dihydroxyquinoline
- H2O + O2 + Amine <-> NH3 + Aldehyde + H2O2
- H2O + O2 + Benzylamine <-> NH3 + H2O2 + Benzaldehyde